tRNA dimethylallyltransferase, mitochondrial (gene TRIT1, UniProt Q9H3H1, HMDBP11830, locus 1p34.2); also called Isopentenyl-diphosphate:tRNA isopentenyltransferase, hGRO1, tRNA isopentenyltransferase, IPP transferase, IPPT, IPTase

Organism: Homo sapiens
EC: 2.5.1.75
Specific function: Catalyzes the transfer of a dimethylallyl group onto the adenine at position 37 of both cytosolic and mitochondrial tRNAs, leading to the formation of N6-(dimethylallyl)adenosine (i(6)A).

Reactions
Dimethylallylpyrophosphate + tRNA = Pyrophosphate + tRNA containing 6-dimethylallyladenosine (experimental data)
Dimethylallylpyrophosphate + tRNA = Pyrophosphate + tRNA containing 6-isopentenyladenosine (experimental data; R01122)

Associated metabolites
Dimethylallylpyrophosphate; Pyrophosphate

Gene Ontology
Biological process: tRNA processing
Cellular component: mitochondrion
Molecular function: ATP binding; metal ion binding; tRNA dimethylallyltransferase activity